WDR25
Organism: Homo sapiens
Identifier: Q64LD2
Protein name: WD repeat-containing protein 25

Regulation collected from pathway and interaction resources:
FOXP3 (Forkhead box protein P3) regulates transcription of WDR25 [HTRIdb; PMID 20554955]
Transcription factors without a cited paper, each regulates transcription of WDR25: E2F1 [PAZAR, RegNetwork, TRED, DoRothEA confidence A]
Binding partners, no direction known: PSME3 [HPRD, HuRI, SPIKE; PMID 16189514]

Intercellular roles and location: intracellular, secreted, transmembrane